Methotrexate (part 4 of 5)
Homo sapiens, Comparative Toxicogenomics Database, MeSH D008727

- [Folic Acid deficiency co-treated with Methotrexate] results in increased expression of TES mRNA (PMID 24657277)
- [Methotrexate analog binds to Lipids] which results in increased expression of TGFB1 mRNA (PMID 24065615)
- TGFB1 protein affects the susceptibility to Methotrexate (PMID 16217747)
- TGFBI mRNA results in decreased susceptibility to Methotrexate (PMID 25199881)
- TLE1 protein affects the susceptibility to Methotrexate (PMID 16217747)
- TLN1 protein affects the susceptibility to Methotrexate (PMID 16217747)
- [Methotrexate analog binds to Lipids] which results in decreased expression of TLR2 mRNA (PMID 24065615)
- TMEFF1 protein affects the susceptibility to Methotrexate (PMID 16217747)
- [Folic Acid deficiency co-treated with Methotrexate] results in decreased expression of TMEM106C mRNA (PMID 24657277)
- TMEM259 protein affects the susceptibility to Methotrexate (PMID 16217747)
- [Folic Acid deficiency co-treated with Methotrexate] results in decreased expression of TMEM71 mRNA (PMID 24657277)
- [Folic Acid deficiency co-treated with Methotrexate] results in decreased expression of TMEM97 mRNA (PMID 24657277)
- [6-bromoindirubin-3'-oxime co-treated with Methotrexate] inhibits the reaction [Lipopolysaccharides results in increased secretion of TNF protein] (PMID 19727391)
- [Hydroxychloroquine co-treated with Methotrexate co-treated with Sulfasalazine] results in decreased expression of TNF mRNA (PMID 28863153)
- [Methotrexate analog binds to Lipids] which results in decreased expression of TNF mRNA (PMID 24065615)
- Methotrexate results in increased expression of and results in increased secretion of TNF protein (PMID 25330300)
- SB 203580 inhibits the reaction [Methotrexate results in decreased expression of TNF protein] (PMID 19100307)
- [Hydroxychloroquine co-treated with Methotrexate co-treated with Sulfasalazine] results in decreased expression of TNFRSF17 mRNA (PMID 28863153)
- [Folic Acid deficiency co-treated with Methotrexate] results in increased expression of TNFRSF9 mRNA (PMID 24657277)
- TNFSF14 mRNA results in decreased susceptibility to Methotrexate (PMID 20008919)
- TNIP1 mRNA affects the susceptibility to Methotrexate (PMID 22753658)
- TOB1 protein affects the susceptibility to Methotrexate (PMID 16217747)
- [Folic Acid deficiency co-treated with Methotrexate] results in decreased expression of TOP2A mRNA (PMID 24657277)
- Acetylcysteine inhibits the reaction [Methotrexate results in increased expression of TP53 mRNA] (PMID 22183962)
- Acetylcysteine inhibits the reaction [Methotrexate results in increased expression of TP53 protein] (PMID 24967384)
- Folic Acid inhibits the reaction [Methotrexate results in increased expression of TP53 mRNA] (PMID 22183962)
- Methotrexate results in increased phosphorylation of and results in increased acetylation of and results in increased stability of TP53 protein (PMID 21114963)
- nutlin 3 promotes the reaction [Methotrexate results in increased expression of TP53 protein] (PMID 21624110)
- sapropterin inhibits the reaction [Methotrexate results in increased expression of TP53 protein] (PMID 22183962)
- TP53 mutant form results in increased susceptibility to Methotrexate (PMID 21875941)
- TP53 protein promotes the reaction [Methotrexate results in increased susceptibility to Antineoplastic Agents] (PMID 22010212)
- TP53 protein promotes the reaction [Methotrexate results in increased susceptibility to Cyclophosphamide metabolite] (PMID 22010212)
- TP53 protein results in increased susceptibility to Methotrexate (PMID 19548002)
- [Folic Acid deficiency co-treated with Methotrexate] results in increased expression of TP53I3 mRNA (PMID 24657277)
- [Folic Acid deficiency co-treated with Methotrexate] results in increased expression of TRAF1 mRNA (PMID 24657277)
- [Folic Acid deficiency co-treated with Methotrexate] results in increased expression of TRIB3 mRNA (PMID 24657277)
- TRIM28 protein affects the susceptibility to Methotrexate (PMID 16217747)
- [Folic Acid deficiency co-treated with Methotrexate] results in decreased expression of TRIP13 mRNA (PMID 24657277)
- TSPAN4 protein affects the susceptibility to Methotrexate (PMID 16217747)
- TTF2 protein affects the susceptibility to Methotrexate (PMID 16217747)
- TYK2 protein affects the susceptibility to Methotrexate (PMID 16217747)
- TYMS 3' UTR polymorphism affects the susceptibility to Methotrexate (PMID 17410198)
- TYMS 5' UTR polymorphism affects the susceptibility to Methotrexate (PMID 17410198)
- TYMS 5' UTR polymorphism results in decreased susceptibility to Methotrexate (PMID 16267625)
- TYMS gene polymorphism affects the susceptibility to Methotrexate (PMID 15713801, 25007187)
- TYMS protein results in increased susceptibility to Methotrexate (PMID 16267625)
- TYMS results in increased susceptibility to Methotrexate (PMID 2537495)
- UBA1 protein affects the susceptibility to Methotrexate (PMID 16217747)
- [Folic Acid deficiency co-treated with Methotrexate] results in decreased expression of UBE2C mRNA (PMID 24657277)
- UGCG protein affects the susceptibility to Methotrexate (PMID 16217747)
- UGT1A6 protein results in decreased susceptibility to Methotrexate (PMID 20854796)
- [Folic Acid deficiency co-treated with Methotrexate] results in decreased expression of UHRF1 mRNA (PMID 24657277)
- UQCR11 protein affects the susceptibility to Methotrexate (PMID 16217747)
- USH1C protein affects the susceptibility to Methotrexate (PMID 16217747)
- VDR gene polymorphism affects the susceptibility to Methotrexate (PMID 15713801)
- [Cisplatin co-treated with Methotrexate co-treated with Doxorubicin] results in increased expression of VEGFA protein (PMID 20158913)
- [Methotrexate co-treated with theaflavin-3,3'-digallate] results in decreased secretion of VEGFA protein (PMID 34350509)
- VIT mRNA results in increased susceptibility to Methotrexate (PMID 25199881)
- VWA5A protein affects the susceptibility to Methotrexate (PMID 16217747)
- WDR18 protein affects the susceptibility to Methotrexate (PMID 16217747)
- WDR3 protein affects the susceptibility to Methotrexate (PMID 16217747)
- [Folic Acid deficiency co-treated with Methotrexate] results in decreased expression of WDR76 mRNA (PMID 24657277)
- [Hydroxychloroquine co-treated with Methotrexate co-treated with Sulfasalazine] results in decreased expression of XBP1 mRNA (PMID 28863153)
- [Methotrexate co-treated with theaflavin-3,3'-digallate] results in decreased expression of and results in decreased splicing of XBP1 mRNA (PMID 34350509)
- Methotrexate results in decreased expression of and results in decreased splicing of XBP1 mRNA (PMID 34350509)
- ZNF175 protein affects the susceptibility to Methotrexate (PMID 16217747)
- ZNF580 protein affects the susceptibility to Methotrexate (PMID 16217747)
- [Folic Acid deficiency co-treated with Methotrexate] results in increased expression of ZNF79 mRNA (PMID 24657277)

Effects on cell and tissue processes:
- [Methotrexate co-treated with theaflavin-3,3'-digallate] results in increased activation of cysteine-type endopeptidase activity involved in apoptotic process, in Synoviocytes, Cells, Cultured (PMID 34350509)
- Methotrexate results in increased activation of cysteine-type endopeptidase activity involved in apoptotic process, in Synoviocytes, Cells, Cultured (PMID 34350509)
- [ADAR protein results in increased adenosine to inosine editing] inhibits the reaction [[[MIR125A mRNA binds to DHFR 3' UTR] which results in decreased expression of DHFR protein] which results in increased susceptibility to Methotrexate], in MCF-7 Cells (PMID 28188287)
- [ADAR protein results in increased adenosine to inosine editing] inhibits the reaction [[[MIR25 mRNA binds to DHFR 3' UTR] which results in decreased expression of DHFR protein] which results in increased susceptibility to Methotrexate], in MCF-7 Cells (PMID 28188287)
- [[ADAR protein results in increased adenosine to inosine editing] which results in increased expression of DHFR protein] which results in decreased susceptibility to Methotrexate, in MCF-7 Cells (PMID 28188287)
- Methotrexate affects amine metabolic process, in Lymphocytes, Cell Line, Tumor (PMID 36531023)
- [Methotrexate affects amine metabolic process] which results in increased abundance of trimethylamine, in Lymphocytes, Cell Line, Tumor (PMID 36531023)
- Methotrexate affects amino acid metabolic process, in Lymphocytes, Cell Line, Tumor (PMID 36531023)
- [Methotrexate affects amino acid metabolic process] which results in decreased abundance of dimethylglycine, in Lymphocytes, Cell Line, Tumor (PMID 36531023)
- [Methotrexate affects amino acid metabolic process] which results in decreased abundance of Glycocholic Acid, in Lymphocytes, Cell Line, Tumor (PMID 36531023)
- [Methotrexate affects amino acid metabolic process] which results in increased abundance of Alanine, in Lymphocytes, Cell Line, Tumor (PMID 36531023)
- [Methotrexate affects amino acid metabolic process] which results in increased abundance of Arginine, in Lymphocytes, Cell Line, Tumor (PMID 36531023)
- [Methotrexate affects amino acid metabolic process] which results in increased abundance of Glycine, in Lymphocytes, Cell Line, Tumor (PMID 36531023)
- [Methotrexate affects amino acid metabolic process] which results in increased abundance of Histidine, in Lymphocytes, Cell Line, Tumor (PMID 36531023)
- [Methotrexate affects amino acid metabolic process] which results in increased abundance of Isoleucine, in Lymphocytes, Cell Line, Tumor (PMID 36531023)
- [Methotrexate affects amino acid metabolic process] which results in increased abundance of Leucine, in Lymphocytes, Cell Line, Tumor (PMID 36531023)
- [Methotrexate affects amino acid metabolic process] which results in increased abundance of Ornithine, in Lymphocytes, Cell Line, Tumor (PMID 36531023)
- [Methotrexate affects amino acid metabolic process] which results in increased abundance of Phenylalanine, in Lymphocytes, Cell Line, Tumor (PMID 36531023)
- [Methotrexate affects amino acid metabolic process] which results in increased abundance of Proline, in Lymphocytes, Cell Line, Tumor (PMID 36531023)
- [Methotrexate affects amino acid metabolic process] which results in increased abundance of Threonine, in Lymphocytes, Cell Line, Tumor (PMID 36531023)
- [Methotrexate affects amino acid metabolic process] which results in increased abundance of Tyrosine, in Lymphocytes, Cell Line, Tumor (PMID 36531023)
- [Methotrexate affects amino acid metabolic process] which results in increased abundance of Valine, in Lymphocytes, Cell Line, Tumor (PMID 36531023)
- Methotrexate inhibits the reaction [Glucose deficiency results in increased apoptotic process], in Human Umbilical Vein Endothelial Cells (PMID 25575725)
- Methotrexate results in increased apoptotic process, in Cell Line, Tumor (PMID 10921050)
- Methotrexate results in increased apoptotic process, in T-Lymphocytes, Cell Line, Tumor (PMID 8554984)
- Methotrexate affects ATP metabolic process, in Liver, Cell Line, Tumor (PMID 32535746)
- Methotrexate affects ATP metabolic process, in Fibroblasts, Cell Line, Tumor (PMID 34953855)
- [Methotrexate affects ATP metabolic process] which results in decreased abundance of Adenosine Triphosphate, in Liver, Cell Line, Tumor (PMID 32535746)
- [Methotrexate affects ATP metabolic process] which results in decreased abundance of Methotrexate, in Fibroblasts, Cell Line, Tumor (PMID 34953855)
- Methotrexate affects calcium ion homeostasis, in Hepatocytes, Cells, Cultured (PMID 30426164)
- Methotrexate affects carboxylic acid metabolic process, in Lymphocytes, Cell Line, Tumor (PMID 36531023)
- [Methotrexate affects carboxylic acid metabolic process] which results in decreased abundance of gamma-Aminobutyric Acid, in Lymphocytes, Cell Line, Tumor (PMID 36531023)
- [Methotrexate affects carboxylic acid metabolic process] which results in increased abundance of alpha-ketobutyric acid, in Lymphocytes, Cell Line, Tumor (PMID 36531023)
- [Methotrexate affects carboxylic acid metabolic process] which results in increased abundance of Formates, in Lymphocytes, Cell Line, Tumor (PMID 36531023)
- [Methotrexate affects carboxylic acid metabolic process] which results in increased abundance of Ketoglutaric Acids, in Lymphocytes, Cell Line, Tumor (PMID 36531023)
- [FPGS protein results in increased metabolism of Methotrexate] which results in increased cell death (PMID 20072153)
- Methotrexate results in increased cell death, in Blood, Cell Line, Tumor (PMID 25373508, 27099147)
- Methotrexate results in increased cell death, in Thorax, Cell Line, Tumor (PMID 24518598)
- Methotrexate results in increased cell death, in Lung, Cell Line, Tumor (PMID 24518598)
- Methotrexate results in increased cell death, in Larynx, Cell Line, Tumor (PMID 24518598)
- Resveratrol inhibits the reaction [[SLC22A6 protein results in increased susceptibility to Methotrexate] which results in increased cell death], in HEK293 Cells (PMID 27377006)
- Resveratrol inhibits the reaction [[SLC22A8 protein results in increased susceptibility to Methotrexate] which results in increased cell death], in HEK293 Cells (PMID 27377006)
- [SLC22A6 protein results in increased susceptibility to Methotrexate] which results in increased cell death, in HEK293 Cells (PMID 27377006)
- [SLC22A8 protein results in increased susceptibility to Methotrexate] which results in increased cell death, in HEK293 Cells (PMID 27377006)
- [Vorinostat co-treated with Methotrexate] results in increased cell death, in B-Lymphocytes, Cell Line, Tumor (PMID 20072153)
- [Vorinostat co-treated with Methotrexate] results in increased cell death, in T-Lymphocytes, Cell Line, Tumor (PMID 20072153)
- [Vorinostat results in increased abundance of Methotrexate metabolite] which results in increased cell death, in Lymphocytes, Cell Line, Tumor (PMID 20072153)
- Methotrexate affects cell growth, in Hepatocytes, Cells, Cultured (PMID 30426164)
- Methotrexate results in decreased cell growth, in A549 Cells (PMID 27166432)
- N-(4-(1-benzoylpiperidin-4-yl)butyl)-3-(pyridin-3-yl)acrylamide promotes the reaction [Methotrexate results in decreased cell growth], in A549 Cells (PMID 27166432)
- [N-(4-(1-benzoylpiperidin-4-yl)butyl)-3-(pyridin-3-yl)acrylamide results in increased susceptibility to Methotrexate] which results in decreased cell growth, in A549 Cells (PMID 27166432)
- NAMPT protein affects the reaction [Methotrexate results in decreased cell growth], in A549 Cells (PMID 27166432)
- [NAMPT protein affects the susceptibility to Methotrexate] affects the reaction [Methotrexate results in decreased cell growth], in A549 Cells (PMID 27166432)
- [Methotrexate co-treated with Temozolomide] results in decreased cell population proliferation, in Skin, Cell Line, Tumor (PMID 19435820)
- [Methotrexate co-treated with Temozolomide] results in decreased cell population proliferation, in Neuroglia, Cell Line, Tumor (PMID 19435820)
- Methotrexate results in decreased cell population proliferation, in Blood, Cell Line, Tumor (PMID 24930440)
- Methotrexate results in decreased cell population proliferation, in Jurkat Cells (PMID 24930440)
- Resveratrol inhibits the reaction [[SLC22A6 protein results in increased susceptibility to Methotrexate] which results in decreased cell population proliferation], in HEK293 Cells (PMID 27377006)
- Resveratrol inhibits the reaction [[SLC22A8 protein results in increased susceptibility to Methotrexate] which results in decreased cell population proliferation], in HEK293 Cells (PMID 27377006)
- [SLC22A6 protein results in increased susceptibility to Methotrexate] which results in decreased cell population proliferation, in HEK293 Cells (PMID 27377006)
- [SLC22A8 protein results in increased susceptibility to Methotrexate] which results in decreased cell population proliferation, in HEK293 Cells (PMID 27377006)
- [Ozone co-treated with Methotrexate] results in increased cell redox homeostasis, in Blood (PMID 27450487)
- Methotrexate affects cellular calcium ion homeostasis, in Hep G2 Cells, Intracellular Space (PMID 35156134)
- Methotrexate affects cellular calcium ion homeostasis, in Hepatocytes, Cells, Cultured, Intracellular Space (PMID 35156134)
- [Methotrexate affects cellular calcium ion homeostasis] which results in increased abundance of Calcium, in Hep G2 Cells, Intracellular Space (PMID 35156134)
- [Methotrexate affects cellular calcium ion homeostasis] which results in increased abundance of Calcium, in Hepatocytes, Cells, Cultured, Intracellular Space (PMID 35156134)
- Acetylcysteine inhibits the reaction [Methotrexate results in decreased cellular metabolic process], in T-Lymphocytes, Cell Line, Tumor (PMID 36531023)
- Acetylcysteine inhibits the reaction [Methotrexate results in decreased cellular metabolic process], in B-Lymphocytes, Cell Line, Tumor (PMID 36531023)
- Leucovorin inhibits the reaction [Methotrexate results in decreased cellular metabolic process], in Breast, Cell Line, Tumor (PMID 34953855)
- [Liraglutide results in increased susceptibility to Methotrexate] which results in decreased cellular metabolic process, in Hep G2 Cells (PMID 31362085)
- Methotrexate affects cellular metabolic process, in Hep G2 Cells (PMID 35156134)
- Methotrexate results in decreased cellular metabolic process, in Liver, Cell Line, Tumor (PMID 32535746)
- Methotrexate results in decreased cellular metabolic process, in Breast, Cell Line, Tumor (PMID 34953855)
- Methotrexate results in decreased cellular metabolic process, in Hepatocytes, Cell Line, Transformed, Spheroids, Cellular (PMID 34762139)
- Methotrexate results in decreased cellular metabolic process, in Jurkat Cells (PMID 36531023)
- Methotrexate results in decreased cellular metabolic process, in T-Lymphocytes, Cell Line, Tumor (PMID 36531023)
- Methotrexate results in decreased cellular metabolic process, in B-Lymphocytes, Cell Line, Tumor (PMID 36531023)
- Thymidine affects the reaction [Methotrexate results in decreased cellular metabolic process], in Breast, Cell Line, Tumor (PMID 34953855)
- EPO protein inhibits the reaction [Methotrexate results in increased cellular response to DNA damage stimulus], in Kidney (PMID 29069929)
- EPO protein inhibits the reaction [Methotrexate results in increased cellular response to DNA damage stimulus], in Liver (PMID 29069929)
- Methotrexate results in decreased dihydrofolate biosynthetic process, in Melanocytes, Cell Line, Tumor (PMID 22484375)
- Methotrexate affects ethanolamine metabolic process, in Lymphocytes, Cell Line, Tumor (PMID 36531023)
- [Methotrexate affects ethanolamine metabolic process] which results in increased abundance of phosphorylethanolamine, in Lymphocytes, Cell Line, Tumor (PMID 36531023)
- Methotrexate results in increased fatty acid oxidation, in Liver, Cell Line, Tumor, Mitochondria (PMID 32535746)
- [Methotrexate results in increased fatty acid oxidation] which results in increased oxidation of Palmitic Acid, in Liver, Cell Line, Tumor, Mitochondria (PMID 32535746)
- Methotrexate affects folic acid metabolic process, in Hep G2 Cells (PMID 22193356)
- [Methotrexate affects folic acid metabolic process] which results in decreased abundance of Folic Acid, in Hep G2 Cells (PMID 22193356)
- Methotrexate results in decreased folic acid metabolic process, in Endothelial Cells, Cell Line (PMID 19152916)
- Methotrexate results in decreased folic acid metabolic process, in Human Umbilical Vein Endothelial Cells, Cell Line (PMID 24657277)
- [Methotrexate results in decreased folic acid metabolic process] which results in decreased abundance of 5,10-methenyltetrahydrofolate, in Human Umbilical Vein Endothelial Cells, Cell Line (PMID 24657277)
- [Methotrexate results in decreased folic acid metabolic process] which results in decreased abundance of 5,6,7,8-tetrahydrofolic acid, in Endothelial Cells, Cell Line (PMID 19152916)
- [Methotrexate results in decreased folic acid metabolic process] which results in decreased abundance of 5,6,7,8-tetrahydrofolic acid, in Human Umbilical Vein Endothelial Cells, Cell Line (PMID 24657277)
- [Methotrexate results in decreased folic acid metabolic process] which results in decreased abundance of 5-methyltetrahydrofolate, in Endothelial Cells, Cell Line (PMID 19152916)
- [Methotrexate results in decreased folic acid metabolic process] which results in decreased abundance of 5-methyltetrahydrofolate, in Human Umbilical Vein Endothelial Cells, Cell Line (PMID 24657277)
- [Methotrexate results in decreased folic acid metabolic process] which results in decreased abundance of Formyltetrahydrofolates, in Endothelial Cells, Cell Line (PMID 19152916)
- [Methotrexate results in decreased folic acid metabolic process] which results in increased abundance of Folic Acid, in Human Umbilical Vein Endothelial Cells, Cell Line (PMID 24657277)
- Methotrexate affects folic acid transport, in Retina, Cell Line, Tumor (PMID 18207340)
- [Methotrexate affects folic acid transport] which results in decreased uptake of Folic Acid, in Retina, Cell Line, Tumor (PMID 18207340)
- Methotrexate affects glutathione biosynthetic process, in Hepatocytes, Cells, Cultured (PMID 30426164)
- EPO protein inhibits the reaction [[Methotrexate affects glutathione metabolic process] which results in decreased abundance of Glutathione], in Kidney (PMID 29069929)
- EPO protein inhibits the reaction [[Methotrexate affects glutathione metabolic process] which results in decreased abundance of Glutathione], in Liver (PMID 29069929)
- Methotrexate affects import into cell, in MDA-MB-231 Cells (PMID 38101600)
- Methotrexate affects import into cell, in Neuroglia, Cell Line, Tumor (PMID 38101600)
- [Methotrexate affects import into cell] which results in decreased uptake of Probenecid analog, in MDA-MB-231 Cells (PMID 38101600)
- [Methotrexate affects import into cell] which results in increased uptake of Probenecid analog, in Neuroglia, Cell Line, Tumor (PMID 38101600)
- Methotrexate affects inositol metabolic process, in Lymphocytes, Cell Line, Tumor (PMID 36531023)
- [Methotrexate affects inositol metabolic process] which results in decreased abundance of Inositol, in Lymphocytes, Cell Line, Tumor (PMID 36531023)
- Methotrexate affects lipid biosynthetic process, in Hepatocytes, Cells, Cultured (PMID 30426164)
- Methotrexate affects lipid biosynthetic process, in Liver, Cell Line, Tumor (PMID 32535746)
- [Methotrexate affects lipid biosynthetic process] which results in decreased abundance of Lipids, in Liver, Cell Line, Tumor (PMID 32535746)
- EPO protein inhibits the reaction [[Methotrexate affects lipid catabolic process] which results in increased abundance of Malondialdehyde], in Kidney (PMID 29069929)
- EPO protein inhibits the reaction [[Methotrexate affects lipid catabolic process] which results in increased abundance of Malondialdehyde], in Liver (PMID 29069929)
- Methotrexate affects lipid metabolic process, in Hep G2 Cells (PMID 35156134)
- Methotrexate affects lipid metabolic process, in Hepatocytes, Cells, Cultured (PMID 35156134)
- [Methotrexate affects lipid metabolic process] which results in increased abundance of Lipids, in Hep G2 Cells (PMID 35156134)
- [Methotrexate affects lipid metabolic process] which results in increased abundance of Phospholipids, in Hep G2 Cells (PMID 35156134)
- [Methotrexate affects lipid metabolic process] which results in increased abundance of Phospholipids, in Hepatocytes, Cells, Cultured (PMID 35156134)
- [Folic Acid deficiency results in decreased methotrexate transport] which results in decreased uptake of Methotrexate, in MCF-7 Cells (PMID 18499665)
- [Folic Acid deficiency results in decreased methotrexate transport] which results in decreased uptake of Methotrexate, in Lymphoid Progenitor Cells, Cell Line, Tumor (PMID 18499665)
- [Methotrexate results in increased negative regulation of mitotic cell cycle phase transition] which results in increased mitotic S phase, in A549 Cells (PMID 31170432)
- Methotrexate affects NAD metabolic process, in Lymphocytes, Cell Line, Tumor (PMID 36531023)
- [Methotrexate affects NAD metabolic process] which results in decreased abundance of NAD, in Lymphocytes, Cell Line, Tumor (PMID 36531023)
- Methotrexate results in increased negative regulation of ATP biosynthetic process, in Induced Pluripotent Stem Cells, Cell Line (PMID 33147516)
- biochanin A inhibits the reaction [Methotrexate results in increased negative regulation of cell population proliferation], in HEK293 Cells (PMID 32259555)
- hispidulin inhibits the reaction [Methotrexate results in increased negative regulation of cell population proliferation], in HEK293 Cells (PMID 32259555)
- isoliquiritigenin inhibits the reaction [Methotrexate results in increased negative regulation of cell population proliferation], in HEK293 Cells (PMID 32259555)
- kaempferol inhibits the reaction [Methotrexate results in increased negative regulation of cell population proliferation], in HEK293 Cells (PMID 32259555)
- licochalcone A inhibits the reaction [Methotrexate results in increased negative regulation of cell population proliferation], in HEK293 Cells (PMID 32259555)
- Luteolin inhibits the reaction [Methotrexate results in increased negative regulation of cell population proliferation], in HEK293 Cells (PMID 32259555)
- Methotrexate results in increased negative regulation of cell population proliferation, in Intestine, Large, Cell Line, Tumor (PMID 31563593)
- Methotrexate results in increased negative regulation of cell population proliferation, in HEK293 Cells (PMID 32259555)
- Methotrexate results in increased negative regulation of cell population proliferation, in Jurkat Cells (PMID 32505695)
- sinensetin inhibits the reaction [Methotrexate results in increased negative regulation of cell population proliferation], in HEK293 Cells (PMID 32259555)
- Aspirin inhibits the reaction [Methotrexate results in increased negative regulation of mitotic cell cycle], in Lung, Epithelial Cells, Cell Line, Tumor (PMID 23799623)
- [Methotrexate co-treated with [Ferrosoferric Oxide binds to polylactide-polyethylene glycol-polylactide]] results in increased negative regulation of mitotic cell cycle, in Bone and Bones, Cell Line, Tumor (PMID 24935781)
- Methotrexate results in increased negative regulation of mitotic cell cycle, in Bone and Bones, Cell Line, Tumor (PMID 24935781)
- Methotrexate results in increased negative regulation of mitotic cell cycle, in Melanocytes, Cell Line, Tumor (PMID 22484375)
- Methotrexate results in increased negative regulation of mitotic cell cycle, in Epithelial Cells, Cell Line, Tumor (PMID 19548002)
- Methotrexate results in increased negative regulation of mitotic cell cycle, in Lung, Epithelial Cells, Cell Line, Tumor (PMID 23799623)
- TP53 protein promotes the reaction [Methotrexate results in increased negative regulation of mitotic cell cycle], in Epithelial Cells, Cell Line, Tumor (PMID 19548002)
- Methotrexate results in increased negative regulation of mitotic cell cycle phase transition, in A549 Cells (PMID 31170432)
- Methotrexate results in increased neutral lipid biosynthetic process, in Liver, Cell Line, Tumor (PMID 32535746)
- [Methotrexate affects nucleotide metabolic process] which results in decreased abundance of Adenosine Diphosphate, in Breast, Cell Line, Tumor (PMID 34953855)
- [Methotrexate affects nucleotide metabolic process] which results in decreased abundance of Cytidine Diphosphate, in Breast, Cell Line, Tumor (PMID 34953855)
- [Methotrexate affects nucleotide metabolic process] which results in decreased abundance of Guanosine Diphosphate, in Breast, Cell Line, Tumor (PMID 34953855)
- [Methotrexate affects nucleotide metabolic process] which results in decreased abundance of Hypoxanthine, in Breast, Cell Line, Tumor (PMID 34953855)
- [Methotrexate affects nucleotide metabolic process] which results in decreased abundance of Inosine, in Breast, Cell Line, Tumor (PMID 34953855)
- [Methotrexate affects nucleotide metabolic process] which results in increased abundance of 2'-deoxyuridylic acid, in Breast, Cell Line, Tumor (PMID 34953855)
- [Methotrexate affects nucleotide metabolic process] which results in increased abundance of AICA ribonucleotide, in Breast, Cell Line, Tumor (PMID 34953855)
